# microRNA 574
KEGG ortholog K17123
Symbol: MIR574

## Functional classification
- KEGG Orthology (KO) > Brite Hierarchies > Protein families: signaling and cellular processes > Exosome
- KEGG Orthology (KO) > Brite Hierarchies > RNA family > Non-coding RNAs
- Exosome > Exosomal RNA > Exosomal RNA of haemopoietic cells
- Exosome > Exosomal RNA > Exosomal RNA of ovarian cancer cells
- Non-coding RNAs > Small non-coding RNA > Micro RNA

## Genes in model organisms
- Homo sapiens (human): MIR574
- Mus musculus (house mouse): Mir574

## References
- Li Q et al. MicroRNA-574-5p was pivotal for TLR9 signaling enhanced tumor progression via down-regulating checkpoint suppressor 1 in human lung cancer. PLoS One 7:e48278 (2012) PMID:23133627
